Automatic matches of the figure's words to Homo sapiens gene names (unchecked): PLA2G2C, PLA2G2F, PLA2G3, PLA2G2E, PLA2R1, PLA2G5, PLCB1, ALOX12B, PTGS2, GSTP1, GSTZ1, LTA4H, PGD, PTGDS, LTB, PGF, LTB4R, TBXA2R

Caption: Cluster 2 genes significantly overlapped with those in the eicosanoid signaling pathway (P = 4.6E-05). The significance is calculated using IPA software based on the likelihood measurement for a given pathway associated with the dataset by random chance. After 24-h hyperoxia challenge, genes increased in CebpαΔ/Δ mice are indicated by up arrows; genes decreased in CebpαΔ/Δ mice are indicated by short down arrows.
Paper: C/EBPα is required for pulmonary cytoprotection during hyperoxia. Yan Xu, et al. Am J Physiol Lung Cell Mol Physiol. 2009 Aug;297(2):L286-L298. PMC2742785, Fig. 8
Pathway figure: Cluster 2 genes significantly overlapped with those in the eicosanoid signaling pathway (P = 4.6E-05)
